Spi1 (MGI:MGI:98282)
Organism: Mus musculus
Type: Gene Ontology causal activity model

Annotated activities:
- Spi1 has DNA binding [direct assay: PMID 15361867]
- Spi1 has DNA-binding transcription factor activity [direct assay: PMID 14962908]
- Spi1 has DNA-binding transcription factor activity, RNA polymerase II-specific; input Itgb2; occurs in SO:0001668 [direct assay: PMID 16735694]
- Spi1 has DNA-binding transcription factor activity, RNA polymerase II-specific; input Itgb2l; occurs in SO:0001668 [direct assay: PMID 16735694]
- Spi1 has RNA polymerase II cis-regulatory region sequence-specific DNA binding [direct assay: PMID 23980096]
- Spi1 acts causally upstream of or within erythrocyte differentiation [mutant phenotype: PMID 9133423]
- Spi1 acts causally upstream of or within vasculature development (results in development of eye) [mutant phenotype: PMID 16163358]
- Spi1 acts causally upstream of or within lymphocyte differentiation [direct assay: PMID 11980719]
- Spi1 acts causally upstream of or within regulation of DNA-templated transcription [direct assay: PMID 14962908]
- Spi1 acts causally upstream of or within somatic stem cell population maintenance (acts on population of hematopoietic stem cell) [direct assay: PMID 19379700]
- Spi1 acts causally upstream of or within regulation of transcription by RNA polymerase II (input Itgb2l; input Itgb2) [direct assay: PMID 16735694]
- Spi1 acts causally upstream of or within regulation of transcription by RNA polymerase II [direct assay: PMID 19796622]
- Spi1 acts causally upstream of or within anatomical structure regression [mutant phenotype: PMID 16163358]
- Spi1 acts causally upstream of or within positive regulation of DNA-templated transcription [direct assay: PMID 15100295]
- Spi1 acts causally upstream of or within macrophage differentiation [direct assay: PMID 11980719]
- Spi1 acts causally upstream of or within myeloid leukocyte differentiation [mutant phenotype: PMID 9133423]
- Spi1 acts causally upstream of or within myeloid dendritic cell differentiation [mutant phenotype: PMID 10648399]
- Spi1 acts causally upstream of or within apoptotic process involved in blood vessel morphogenesis (occurs in capillary) [mutant phenotype: PMID 16163358]
- Spi1 acts causally upstream of or within vasculature development (results in development of capillary) [mutant phenotype: PMID 16163358]
- Spi1 acts causally upstream of or within granulocyte differentiation [direct assay: PMID 11980719]
- Spi1 acts causally upstream of or within apoptotic process involved in blood vessel morphogenesis (occurs in eye) [mutant phenotype: PMID 16163358]
- Spi1 acts causally upstream of or within lymphoid progenitor cell differentiation [mutant phenotype: PMID 9133423]
- Spi1 has protein binding; input Id2 [physical interaction: PMID 18523151]
- Spi1 has protein binding; input Kat6a [physical interaction: PMID 16702405]
- Spi1 has protein binding; input Irf8 [physical interaction: PMID 25331958]
- Spi1 has sequence-specific DNA binding; input Fcgr2b [direct assay: PMID 23775123]
- Spi1 has sequence-specific DNA binding; input Itgam [direct assay: PMID 23775123]
- Spi1 has sequence-specific DNA binding; input Csf1r [direct assay: PMID 23775123]
- Spi1 has sequence-specific DNA binding [direct assay: PMID 1409581]
Other statements:
- Spi1 (located in nucleus) [direct assay: PMID 16735694]
- Spi1 (part of transcription regulator complex) [curator inference: PMID 11980719]